Pathway figure: BPS-induced placental dysfunction working model
Paper: Gestational bisphenol S impairs placental endocrine function and the fusogenic trophoblast signaling pathway. Jeremy Gingrich, et al. Arch Toxicol. 2018 May;92(5):1861-1876. PMC6101248, Figure 6
Automatic matches of the figure's words to Homo sapiens gene names (unchecked): GCM1, CDH1, HYAL2

Caption: BPS-induced placental dysfunction working model. Trophoblast cell fusion is a cAMP-activated of the protein kinase A (PKA) pathway which triggers the expression of the transcription factor glial cell missing factor 1 (GCM1). GCM1 in turn stimulates transcription activity of fusogenic genes, such as endogenous retrovirus envelope genes (ERVW). ERVW genes, such as enJSRV in sheep, can promote cell fusion, resulting in binucleate cell formation. However, before cell fusion can occur, cell to cell communication between two adjacent cells has to take place. E-cadherin, a transmembrane protein, facilitates cell to cell communication by the formation of adherens junctions in trophoblast cells (red cellular membranes). Under physiological conditions (left side), e-cadherin expression facilitates cell-to-cell communication enabling trophoblast fusion to occur and binucleate cells to form, resulting in normal placental endocrine function. Our findings demonstrate that gestational BPS exposure (right side) results in lower placental e-cadherin expression, preventing the formation of adherens junctions required for cell fusion and thus reducing the number of binucleate cells and expression of fusogenic genes (enJSRV and HYAL2). Altogether, this results in placental endocrine dysfunction. We hypothesize that the upregulation of GCM1 expression is a compensatory mechanism to overcome reduced trophoblast fusion rate.
